ATP:2-epi-5-epi-valiolone 7-phosphotransferase
KEGG reaction R11185

## Equation
ATP + 2-epi-5-epi-Valiolone <=> ADP + 2-epi-5-epi-Valiolone 7-phosphate

## Compounds
ATP (C00002, C10H16N5O13P3)
ADP (C00008, C10H15N5O10P2)
2-epi-5-epi-Valiolone (C17691, C7H12O6)
2-epi-5-epi-Valiolone 7-phosphate (C17692, C7H13O9P)

## Substrate-product pairs
ATP / ADP (RC00002)
2-epi-5-epi-Valiolone / 2-epi-5-epi-Valiolone 7-phosphate (RC00017)

## Pathways
Acarbose and validamycin biosynthesis (map00525)
Metabolic pathways (map01100)
Biosynthesis of secondary metabolites (map01110)

## Modules
Acarbose biosynthesis, sedoheptulopyranose-7P => acarbose (M00814)

## Enzymes
2-epi-5-epi-valiolone 7-kinase (EC 2.7.1.188)

## Orthologs
2-epi-5-epi-valiolone 7-kinase (acbM, K19979)
